Reaction: octyl beta-1,6-D-galactose-alpha-D-glucose (MNXM107371) [side 1] + H(+) (MNXM1) [side 1] + ADP (MNXM40333) [side 1] + phosphate (MNXM9) [side 1] = octyl beta-1,6-D-galactose-alpha-D-glucose (MNXM107371) [side 2] + ATP (MNXM3) [side 1] + H2O (WATER) [side 1]
Mass and charge balanced. Transport between compartments.

The same reaction in each source database:
- ModelSEED: H2O [inside] + ATP [inside] + Galf-beta-1,6-Glcp-alpha-octyl [outside] = ADP [inside] + Phosphate [inside] + H+ [inside] + Galf-beta-1,6-Glcp-alpha-octyl [inside]

Names: TRANS-RXNAVI-26732.ce.brachyexp.CPD0-1049_CPD0-1049

Source identifiers: ModelSEED rxn29762
MetaNetX MNXR178982
